DPYSL2 (Homo sapiens): relations recorded in Comparative Toxicogenomics Database
Pathway Commons computed the links between genes from records about chemicals. Many just mean that two genes share a chemical or a treatment in the cited papers.

DPYSL2 has its expression controlled by FGF2 [PMID 37664457]; NOG [PMID 27188386]; PON1 [PMID 21673326].
DPYSL2 has its state changed by ALDH1A1 [PMID 17229153, 27793605]; ALDH1A2 [PMID 10862743, 12547725, 16166285, 16368932, 16818722, 16982809 and 4 more]; ALDH1A3 [PMID 16207763, 16836633, 17229153, 17473173, 17526768, 18831967 and 1 more]; ALDH2 [PMID 19374891, 25263579]; APP [PMID 17964426, 19374891]; BGN [PMID 19374891, 35234341]; CP [PMID 12572680, 19374891]; CYP26A1 [PMID 17229153, 18059332]; CYP26B1 [PMID 17229153, 29379198]; HCAR2 [PMID 16386710, 17229153]; HCAR3 [PMID 16386710, 17229153]; HMOX1 [PMID 17229153, 21660147]; OTUB1 [PMID 19374891, 35234341]; PPARG [PMID 17229153]; PTGDS [PMID 16386710, 17229153]; PTGS1 [PMID 16386710, 17229153]; RDH10 [PMID 16982809, 17229153]; SDR16C5 [PMID 17229153, 27793605]; SLC7A11 [PMID 19374891, 35234341].
DPYSL2 is affected by 1-chloro-2,4-dinitrobenzene; 17beta-estradiol [PMID 27026707, 31614463]; 4,4'-sulfonyldiphenol [PMID 31601247, 34186270]; 4-hydroxynon-2-enal; Arsenic Trioxide [PMID 19364129, 20458559]; Bisphenol B [PMID 34186270]; CGP 52608 [PMID 28238834]; CH-223191 [PMID 28655636]; Lactic Acid [PMID 30851411]; N(alpha)-methyl-L-tryptophan [PMID 31054353]; Resveratrol [PMID 23557933]; acrylamide [PMID 32763439]; aflatoxin B1 [PMID 19770486, 27153756, 30157460]; albendazole [PMID 16861626]; all-trans-retinoic acid [PMID 17229153]; aristolochic acid A [PMID 33212167]; artenimol; atrazine [PMID 22378314, 25929836]; benzatropine [PMID 34122009]; benzo[a]pyrene [PMID 19770486, 21632981, 26001963, 26238291, 30157460]; benzo[e]pyrene [PMID 30157460]; bisphenol A [PMID 25181051, 29275510, 30903817, 31601247, 34186270, 37567409]; bisphenol F [PMID 34186270]; bleomycin A5 [PMID 21040473]; caffeine [PMID 35688186].
DPYSL2 is affected by carbamazepine [PMID 24752500]; cisplatin [PMID 27594783]; cobalt dichloride [PMID 19320972]; coumarin [PMID 35688186]; cyclosporin A [PMID 25562108]; diclofenac [PMID 24752500]; dorsomorphin [PMID 27188386]; doxorubicin [PMID 29803840]; ethanol [PMID 29432896]; fulvestrant [PMID 31601247]; hydroquinone O-beta-D-glucopyranoside [PMID 17103032]; isoflavones [PMID 17374662]; isotretinoin [PMID 20436886]; ivermectin [PMID 16861626, 32959892]; leflunomide [PMID 28988120]; methapyrilene [PMID 30157460]; paracetamol [PMID 22230336, 25704631]; piroxicam [PMID 21858171]; potassium dichromate [PMID 23718831]; quercetin [PMID 21632981]; sodium arsenite [PMID 34032870]; sodium dodecyl sulfate [PMID 31734321]; trichostatin A [PMID 24935251, 26272509, 27188386]; valproic acid [PMID 29154799].
DPYSL2 is in a complex with PAX3; RORA; TFAP2A.